Organism: Homo sapiens
Modification: phosphorylation

Substrates and sites (the sources may list a subunit or partner of the modifying enzyme):
- AMPH: Ser272 [HPRD, PhosphoSite, phosphoELM]; Ser276 [HPRD, PhosphoSite, phosphoELM]; Ser285 [HPRD, PhosphoSite, phosphoELM]
- AR: Ser516 [HPRD, PhosphoSite, REACH, SIGNOR, Sparser, phosphoELM; PMID 21157430, 21820033, 24424504, 25943391, 28638477]
- CDK1: Thr161 [HPRD, KEA, PhosphoSite, REACH, RLIMS-P, SIGNOR, Sparser, dbPTM, phosphoELM; PMID 16565220, 17924679, 18452278, 18669648, 18691976, 18767875, 19651622, 19664995, 20068231, 7944411, 8344251, 19707596, 20347419, 20360007, 21468563, 21778139, 21900495, 22263797, 22425727, 24970150, 27303922, 27908669, 29435156, 29793495, 31979075, 33281346, 7819276, 8548828, 18220336, 19369195, 19690332]
- CDK11B: Ser482 [dbPTM; PMID 16327805]; Thr488 [dbPTM; PMID 16327805]; Thr595 [PhosphoSite, SIGNOR; PMID 16327805]
- CDK12: Thr893 [PhosphoSite, SIGNOR; PMID 24662513]
- CDK16: Ser169 [HPRD, PhosphoSite, phosphoELM]
- CDK2: Ser46 [HPRD, PhosphoSite]; Thr160 [HPRD, KEA, PhosphoSite, REACH, RLIMS-P, SIGNOR, Sparser, dbPTM, phosphoELM; PMID 14597612, 18452278, 18767875, 20068231, 10085115, 11113184, 11532001, 15302935, 15671017, 8393783, 8443411, 93010995, 11840777, 14551212, 19056339, 25271736, 25788262, 7880532, 8069918, 9244189, 1396589, 16325401, 17095507, 17192257, 17570665, 19690332, 20147522, 20360007, 21565702]; Thr165 [PhosphoSite]; Tyr168 [PhosphoSite]; Tyr179 [KEA; PMID 11959850]
- CDK4: Thr172 [HPRD, KEA, PhosphoNetworks, PhosphoSite, RLIMS-P, SIGNOR, Sparser, phosphoELM; PMID 14754892, 8139570, 14597415, 28368408]
- CDK5: Ser159 [REACH, SIGNOR, Sparser; PMID 10896159, 14586172, 19399237]
- CDK6: Thr177 [KEA, PhosphoSite, REACH, Sparser; PMID 16782892, 15664993]
- [this protein]: Ser164 [HPRD, KEA, PhosphoSite, phosphoELM; PMID 11113184, 17192257, 9725911]; Thr170 [HPRD, KEA, PhosphoSite, phosphoELM; PMID 11113184, 17192257, 9725911]
- CDK9: Ser175 [PhosphoSite]; Thr186 [REACH, RLIMS-P, SIGNOR, Sparser; PMID 23064645, 27918433, 34207158]
- CILK1: Thr157 [HPRD, KEA, PhosphoSite, phosphoELM; PMID 10699974, 15988018]
- CSNK2A1: Thr344 [HPRD, PhosphoSite, phosphoELM]; Thr360 [HPRD, PhosphoSite, phosphoELM]; Ser362 [HPRD, PhosphoSite, phosphoELM]; Ser370 [HPRD, PhosphoSite, phosphoELM]
- CSNK2B: Ser209 [HPRD, PhosphoSite, phosphoELM]
- DAB1: Ser491 [HPRD, PhosphoSite, phosphoELM]; Ser515 [HPRD, phosphoELM]
- E2F1: Ser403 [HPRD, KEA, PhosphoNetworks, PhosphoSite, REACH, SIGNOR, Sparser, phosphoELM; PMID 10428966, 17050006, 20447425]; Thr433 [HPRD, KEA, PhosphoNetworks, PhosphoSite, SIGNOR, Sparser, phosphoELM; PMID 10428966, 17050006]
- ERCC3: Ser90 [PhosphoSite, REACH, SIGNOR, Sparser; PMID 30762924, 32226545, 33381997]
- ESR1: Ser104 [HPRD, PhosphoNetworks, PhosphoSite, phosphoELM]; Ser106 [HPRD, PhosphoNetworks, PhosphoSite, phosphoELM]; Ser118 [HPRD, KEA, PhosphoNetworks, PhosphoSite, REACH, SIGNOR, Sparser, phosphoELM; PMID 15461668, 10949034, 12093745, 12118371, 15059947, 15528270, 16076840, 7491495, 7838153, 9528769, 21328450, 23850489, 28423697, 32340192]
- FZR1: Ser151 [HPRD, PhosphoSite, phosphoELM]; Ser163 [HPRD, PhosphoSite, phosphoELM]
- GRIN2A: Ser1232 [HPRD, phosphoELM]
- KIF11: Thr926 [HPRD, PhosphoSite, phosphoELM]
- LASP1: Ser146 [HPRD, KEA, PhosphoSite, phosphoELM; PMID 12571245, 17287340, 18077418, 18088087, 18212344, 18669648, 20068231, 20166139, 12432067]
- LMNA: Thr19 [HPRD, PhosphoSite, phosphoELM]; Ser22 [HPRD, PhosphoSite, phosphoELM]
- LMNB1: Ser23 [HPRD, PhosphoSite, phosphoELM]; Ser393 [HPRD, PhosphoSite, phosphoELM]
- MAP2K1: Thr286 [HPRD, PhosphoSite, phosphoELM]
- MAPT: Ser537 [HPRD, PhosphoSite, phosphoELM]; Thr540 [HPRD, PhosphoSite, phosphoELM]; Thr547 [HPRD, PhosphoSite, phosphoELM]; Thr552 [HPRD, PhosphoSite, phosphoELM]; Thr566 [HPRD, PhosphoSite, phosphoELM]; Ser570 [HPRD, PhosphoSite, phosphoELM]; Thr708 [HPRD, PhosphoSite, phosphoELM]; Ser731 [HPRD, PhosphoSite, phosphoELM]; Ser739 [HPRD, PhosphoSite, phosphoELM]
- MCM2: Ser4 [HPRD, PhosphoSite]; Ser5 [HPRD, KEA, PhosphoSite; PMID 16864800]; Ser7 [HPRD, PhosphoSite]; Ser13 [HPRD, KEA, PhosphoSite, phosphoELM; PMID 16446360]; Ser27 [HPRD, PhosphoSite, SIGNOR, phosphoELM; PMID 16899510]; Ser40 [HPRD, KEA, PhosphoSite, phosphoELM; PMID 16446360]; Ser41 [HPRD, KEA, PhosphoSite, SIGNOR, phosphoELM; PMID 16446360, 16899510]; Ser53 [HPRD, KEA, PhosphoSite, phosphoELM; PMID 16446360]; Thr59 [HPRD, PhosphoSite, phosphoELM]; Ser108 [HPRD, KEA, PhosphoSite, phosphoELM; PMID 16446360]; Ser139 [HPRD, KEA, PhosphoSite, SIGNOR, phosphoELM; PMID 16899510]
- MED1: Thr1457 [PhosphoSite, Sparser; PMID 31466944]
- MIR9-1HG: Ser60 [phosphoELM]
- MYOD1: Ser201 [phosphoELM]
- NES: Thr315 [HPRD, PhosphoSite, phosphoELM]; Thr1299 [HPRD, phosphoELM]
- NR5A1: Ser203 [HPRD, PhosphoSite, REACH, SIGNOR, Sparser, dbPTM, phosphoELM; PMID 17901130, 24232453, 26750456, 10230405, 19015234]
- OGFOD1: Ser256 [PhosphoSite]
- PAK1: Thr212 [HPRD, PhosphoSite, phosphoELM]
- PCGF6: Ser30 [HPRD, KEA, PhosphoSite, SIGNOR; PMID 12167161]
- POLR2A: Ser1616 [PhosphoSite, phosphoELM]; Ser1619 [PhosphoSite, SIGNOR, phosphoELM; PMID 14662762, 24746699]; Ser1621 [PhosphoSite]; Ser1626 [SIGNOR; PMID 14662762, 24746699]; Ser1647 [SIGNOR; PMID 14662762, 24746699]; Ser1654 [SIGNOR; PMID 14662762, 24746699]; Ser1668 [SIGNOR; PMID 14662762, 24746699]; Ser1675 [SIGNOR; PMID 14662762, 24746699]; Ser1696 [SIGNOR; PMID 14662762, 24746699]; Ser1717 [SIGNOR; PMID 14662762, 24746699]; Ser1724 [SIGNOR; PMID 14662762, 24746699]; Ser1738 [SIGNOR; PMID 14662762, 24746699]; Ser1766 [SIGNOR; PMID 14662762, 24746699]; Ser1787 [SIGNOR; PMID 14662762, 24746699]; Ser1864 [SIGNOR; PMID 14662762, 24746699]; Ser1871 [SIGNOR; PMID 14662762, 24746699]; Ser1878 [PhosphoSite, RLIMS-P; PMID 27197304]; Ser1882 [SIGNOR; PMID 14662762, 24746699]; Ser1892 [SIGNOR; PMID 14662762, 24746699]; Ser1899 [SIGNOR; PMID 14662762, 24746699]; Ser1913 [SIGNOR; PMID 14662762, 24746699]; Ser1920 [SIGNOR; PMID 14662762, 24746699]; Ser1927 [SIGNOR; PMID 14662762, 24746699]; Ser1934 [SIGNOR; PMID 14662762, 24746699]; Ser1944 [SIGNOR; PMID 14662762, 24746699]; Ser1951 [SIGNOR; PMID 14662762, 24746699]
- POU2F1: Ser385 [KEA, phosphoELM; PMID 1684878, 9368058]; Ser408 [HPRD, PhosphoSite, phosphoELM]
- POU5F1: Ser12 [PhosphoSite, SIGNOR; PMID 31306665]
- PPP1CA: Thr331 [HPRD, PhosphoSite, phosphoELM]
- PPP1R1B: Thr75 [HPRD, PhosphoSite, phosphoELM]
- PSEN1: Thr354 [HPRD, PhosphoSite, phosphoELM]
- PTPN1: Ser386 [HPRD, PhosphoSite, phosphoELM]
- RAB4A: Ser204 [HPRD, PhosphoSite, phosphoELM]
- RARA: Ser77 [KEA, PhosphoNetworks, PhosphoSite, REACH, SIGNOR, Sparser, phosphoELM; PMID 9230306, 11955452, 16769902, 22135230, 23637584]
- RARG: Ser77 [PhosphoSite, SIGNOR; PMID 10748061]; Ser79 [PhosphoSite, SIGNOR; PMID 10748061]
- RB1: Ser249 [HPRD, PhosphoSite, phosphoELM]; Thr252 [HPRD, PhosphoSite, phosphoELM]; Thr373 [HPRD, PhosphoSite, phosphoELM]; Ser780 [PhosphoSite]; Ser807 [HPRD, PhosphoSite, phosphoELM]; Ser811 [HPRD, PhosphoSite, phosphoELM]
- RBL2: Ser413 [HPRD, PhosphoSite, phosphoELM]; Thr417 [HPRD, PhosphoSite, phosphoELM]; Thr642 [HPRD, PhosphoSite, phosphoELM]; Ser662 [HPRD, PhosphoSite, phosphoELM]; Ser688 [HPRD, PhosphoSite, phosphoELM]; Thr694 [HPRD, PhosphoSite, phosphoELM]; Ser1044 [HPRD, PhosphoSite, phosphoELM]; Ser1068 [HPRD, PhosphoSite, phosphoELM]; Ser1080 [HPRD, PhosphoSite, phosphoELM]; Thr1097 [HPRD, PhosphoSite, phosphoELM]; Ser1112 [HPRD, PhosphoSite, phosphoELM]
- SMAD1: Ser206 [HPRD, PhosphoSite, phosphoELM]
- SRC: Ser75 [HPRD, PhosphoSite, phosphoELM]
- STMN1: Ser38 [HPRD, PhosphoSite, phosphoELM]
- SUPT5H: Ser773 [PhosphoSite]; Thr775 [PhosphoSite]; Ser782 [PhosphoSite]; Thr784 [PhosphoSite]
- SYN1: Ser551 [HPRD, PhosphoSite, phosphoELM]
- TP53: Ser33 [HPRD, KEA, PhosphoNetworks, PhosphoSite, RLIMS-P, SIGNOR, dbPTM, phosphoELM; PMID 11483158, 11709713, 12064478, 16552184, 9372954, 17591690]; Ser371 [HPRD, KEA, PhosphoSite, SIGNOR, phosphoELM; PMID 9315650, 9571186]; Ser376 [KEA, PhosphoSite, SIGNOR, phosphoELM; PMID 9315650]; Ser378 [HPRD, KEA, PhosphoSite, SIGNOR, phosphoELM; PMID 1454855, 9315650]; Ser392 [HPRD, KEA, PhosphoSite, SIGNOR, phosphoELM; PMID 10348343, 10747897, 1088347, 10884347, 16083285, 16552184, 9315650]
- XRN2: Thr439 [PhosphoSite, SIGNOR; PMID 26728557]

Enzyme: CDK7
Protein name: Cyclin-dependent kinase 7